A compound

Properties
- Formula: C13H16O3
- Exact mass: 220.1099
- Mol weight: 220.26

Classification
- Lipids > PK  Polyketides > PK13 Aromatic polyketides > PK1311 Benzopyranoids

This compound is Precocene II.
KEGG compound C09018
Also called: Precocene 2

Cross-references
- CAS: 644-06-4
- PubChem: 11210
- KNApSAcK: C00002440
- NIKKAJI: J5.187J
